SH3D19: pathway-derived functional interactions
Reactome functional interaction network. Organism: Homo sapiens.

- SH3D19 is functionally linked, without direction, to [same complex, shared input] CLINT1, FTH1, FTL, PUM1.